N-(1-(cyclohexylmethyl)piperidin-4-yl)-2-(4-isopropyl-1,4-diazepan-1-yl)-6-methoxy-7-(3-(piperidin-1-yl)propoxy)quinazolin-4-amine
organism not stated, Comparative Toxicogenomics Database, MeSH C562048

N-(1-(cyclohexylmethyl)piperidin-4-yl)-2-(4-isopropyl-1,4-diazepan-1-yl)-6-methoxy-7-(3-(piperidin-1-yl)propoxy)quinazolin-4-amine results in decreased activity of protein:
- EHMT2 (PMID 21780790)
